Bpnt2 (MGI:MGI:1915720)
GO-CAM causal activity model. Organism: Mus musculus.

Annotated activities:
- Bpnt2 has 3'-nucleotidase activity [direct assay: PMID 18695242]
- Bpnt2 acts causally upstream of or within embryonic digit morphogenesis [mutant phenotype: PMID 18539921]
- Bpnt2 acts causally upstream of or within endochondral ossification [mutant phenotype: PMID 18539921]
- Bpnt2 acts causally upstream of or within skeletal system development [mutant phenotype: PMID 18695242]
- Bpnt2 acts causally upstream of or within chondroitin sulfate proteoglycan metabolic process [mutant phenotype: PMID 18539921]
- Bpnt2 acts causally upstream of or within post-embryonic development [mutant phenotype: PMID 18695242]
- Bpnt2 acts causally upstream of or within chondrocyte development [mutant phenotype: PMID 18539921]
Other statements:
- Bpnt2 (located in Golgi apparatus) [sequence orthology: PMID 18695242]